Pathway figure: Signaling pathways involved in increased K+ permeability and hyperpolarizing effects of A1R activation
Paper: The Signaling Pathways Involved in the Anticonvulsive Effects of the Adenosine A1 Receptor. Jeroen Spanoghe, et al. Int J Mol Sci. 2021 Jan;22(1):320. PMC7794785, Figure 3

Caption: Schematic representation of the signaling pathways involved in increased K+ permeability and hyperpolarizing effects of A1R activation. A1Rs activate G protein-coupled inwardly rectifying K+ (GIRK) channels directly via the G protein subunits (Gα and Gβγ) or indirectly by inhibiting PLC activity. A1Rs increase ATP-sensitive K+ (KATP) channel activity by inhibiting the AC/cAMP pathway or by both stimulating (via increased PKC) or inhibiting (via increased PIP2) the PLC pathway. A1R-induced IP3 stimulation activates small conductance Ca2+-activated K+ (SK) channels by increasing intracellular Ca2+ concentration. The pathway underlying activation of two-pore domain K+ (K2P) channels is unknown and therefore not presented here. AC: adenyl cyclase; cAMP: cyclic adenosine monophosphate; PKA: protein kinase A; PLC: phospholipase C; PIP2: phosphatidylinositol 4,5-bisphosphate; IP3: inositol 1,4,5-trisphosphate; DAG: diacylglycerol; PKC: phosphokinase C.
